1,2,3,4,7,8-hexachlorodibenzofuran
Cavia porcellus, Comparative Toxicogenomics Database, MeSH C051412

1,2,3,4,7,8-hexachlorodibenzofuran analog results in increased activity of protein:
- AHR (PMID 25654323)

1,2,3,4,7,8-hexachlorodibenzofuran results in increased activity of protein:
- AHR (PMID 25654323)
